Phase 2 study of danicopan in patients with paroxysmal nocturnal hemoglobinuria with an inadequate response to eculizumab
Phase 2 study of danicopan in patients with paroxysmal nocturnal hemoglobinuria with an inadequate response to eculizumab. Austin G. Kulasekararaj, et al. Blood. 2021 Nov 18;138(20):1928-1938. PMC8602931, F1

Inhibition of FD proteolytic activity by danicopan. FD participates in C3 convertase generation by cleavage of factor B at 2 steps in the AP cascade: generation of the initial C3 convertase [C3(H2O)Bb] following spontaneous AP activation (tick-over) in the fluid phase and the production of surface-bound C3 convertase (C3bBb), which mediates dramatic amplification of the initial activation (amplification loop) and activation of the terminal pathway (cleavage of C5 into C5a and C5b by C5 convertase [ie, C3bBb3b]), leading to opsonization of target surfaces by C3b, release of the anaphylatoxins C3a and C5a, and formation of MAC. An erythrocyte is shown to depict the membrane-bound events. Regulatory proteins not shown here can promote (properdin and FH-related proteins) or attenuate (factor H, factor I, multiple membrane-bound proteins, including CD55 and CD59) AP activity. Eculizumab acts directly at the terminal pathway by preventing its activation via binding to C5; danicopan acts upstream by preventing AP activation via inhibition of proteolytic activity of FD. Although the C5 inhibitor is able to block MAC formation regardless of the initiation pathway of complement activation, it has no effect on C3 fragment deposition. FD inhibitor is able to block C3 fragment deposition and MAC formation when the complement activation is initiated via AP, such as in the case of PNH; it should be able to exert the same, although not complete, inhibitory effect when complement activation is initiated via CP or LP through blocking the amplification loop.

Automatic matches of the figure's words to Homo sapiens gene names (unchecked): C3, ERVK-3, ERVK-2, C5, C5AR1, IFIT1, C6, C7, C8A, C8B, C8G, C9
